(R)-camphor degradation

Source: MetaCyc pathway diagram

Processes:
1. O2 + (+)-camphor + a reduced putidaredoxin => (+)-exo-5-hydroxycamphor + an oxidized putidaredoxin + H2O
   catalysed by: CamC
2. NAD+ + (+)-exo-5-hydroxycamphor => (+)-bornane-2,5-dione + NADH + H+
   catalysed by: CamD
3. H+ + (+)-bornane-2,5-dione + O2 + NADH => NAD+ + (+)-5-oxo-1,2-campholide + H2O
   catalysed by: 2,5-diketocamphane 1,2-monooxygenase complex (2,5-diketocamphane 1,2-monooxygenase NADH oxidase component monomer, CamP) (needs or is activated by FMN) (inhibited by 2,2'-dipyridyl, p-hydroxymercuribenzoate)
4. (+)-5-oxo-1,2-campholide => H+ + [(1R)-4,5,5-trimethyl-2-oxocyclopent-3-enyl]acetate
5. [(1R)-4,5,5-trimethyl-2-oxocyclopent-3-enyl]acetate + coenzyme A + ATP => AMP + [(1R)-2,2,3-trimethyl-5-oxocyclopent-3-enyl]acetyl-CoA + diphosphate
   catalysed by: 2-oxo-Δ3-4,5,5-trimethylcyclopentenyl acetyl coA synthase (2-oxo-Δ3-4,5,5-trimethylcyclopentenyl acetyl coA synthase subunit B, 2-oxo-Δ3-4,5,5-trimethylcyclopentenyl acetyl coA synthase subunit A)
6. [(1R)-2,2,3-trimethyl-5-oxocyclopent-3-enyl]acetyl-CoA + H+ + NADPH + O2 => NADP+ + H2O + [(2R)-3,3,4-trimethyl-6-oxo-3,6-dihydro-1H-pyran-2-yl]acetyl-CoA
   catalysed by: CamG
7. [(2R)-3,3,4-trimethyl-6-oxo-3,6-dihydro-1H-pyran-2-yl]acetyl-CoA => Δ2,5-3,4,4-trimethylpimeloyl-CoA + H+
8. Δ2,5-3,4,4-trimethylpimeloyl-CoA + A + 3 coenzyme A + H2O + H+ => isobutanoyl-CoA + A(H2) + 3 acetyl-CoA

Identifier: P601-PWY
